MNXR135187: Chitosan N-acetylglucosaminohydrolase

Reaction: Chitosan = H2O
Not balanced or not checked.
Compounds:
- Chitosan (MNXM732462; seedM:cpd11741)
- H2O (WATER; mnx:WATER), H2O, charge 0, SMILES [H]O[H]
EC numbers: 3.2.1.132 (chitosanase)

The same reaction in each source database:
- ModelSEED rxn06260 (Chitosan N-acetylglucosaminohydrolase; R02833): H2O = D-Glucosaminide
